# PRKCB (protein kinase C beta)

Organism: Bos taurus
Source: PhosphoSitePlus kinase-substrate dataset
Notation: residue and position, then seven residues on each side, with modifiable residues in lower case

Substrates (1):
- MARCKS (myristoylated alanine rich protein kinase C substrate): S162 KRFsFKKsFKLsGFs in MARCKS (in vivo); S169 sFKLsGFsFKKNKKE in MARCKS (in vivo); S158 KKKKKRFsFKKsFKL in MARCKS (in vivo)
